EC 3.1.1.28: acylcarnitine hydrolase (BRENDA)
Reaction: O-fatty-acyl-L-carnitine + H2O = a fatty acid + L-carnitine
Class: Hydrolases > Acting on ester bonds > Carboxylic-ester hydrolases
Synonyms: HACH, high activity acylcarnitine hydrolase, hydrolase, acylcarnitine, carnitine ester hydrolase, palmitoylcarnitine hydrolase, palmitoyl-L-carnitine hydrolase, long-chain acyl-L-carnitine hydrolase, palmitoyl carnitine hydrolase, ACH M1, carboxylesterase 2, mCES2, L-enantiomer-specific short-chain acylcarnitine hydrolase, PA5384, HocS

Protein in Rattus norvegicus: studied in [Mahadevan 1969, Berge 1979a, Mentlein 1984a, Mentlein 1988, Mentlein 1984b, Mentlein 1986, Berge 1979c]; two enzyme forms [Mentlein 1985]
Natural substrates and products in Rattus norvegicus: lysophospholipids + H2O -> ? (prevention of accumulation of cytotoxic esters in liver cell) [Mentlein 1984a]; palmitoyl carnitine + H2O -> ? (prevention of accumulation of cytotoxic esters in liver cell) [Mentlein 1984a]; palmitoyl carnitine + H2O -> ? [Mentlein 1985]
Substrates and products in Rattus norvegicus: decanoyl-L-carnitine + H2O -> decanoate + L-carnitine [Mahadevan 1969, Mentlein 1985]; glycerol monopalmitate + H2O -> glycerol + palmitic acid (slight) [Mahadevan 1969]; acts on higher fatty acid, C6-C18 esters of L-carnitine, highest activity with O-decanoyl-L-carnitine [Mahadevan 1969]; not: D-carnitine esters, palmitoyl CoA [Mahadevan 1969]; not: p-nitrophenyl palmitate, glycerol tripalmitate, cholesterol palmitate [Mahadevan 1969, Mentlein 1985]; palmitoyl-L-carnitine + H2O -> palmitic acid + L-carnitine [Mahadevan 1969, Mentlein 1984a, Mentlein 1985]; lysophospholipids + H2O -> ? [Mentlein 1984a]; 1,3-diacylglycerides + H2O -> ? (faster than corresponding 1-monoglycerides) [Mentlein 1985]; 1,3-dioctanoylglycerol + H2O -> ? [Mentlein 1985]; lauroyl-L-carnitine + H2O -> lauric acid + L-carnitine [Mentlein 1985]; not: acetylcarnitine, butyrylthiocholine [Mentlein 1985]; myristoyl-L-carnitine + H2O -> myristic acid + L-carnitine [Mentlein 1985]; octanoyl-L-carnitine + H2O -> octanoate + L-carnitine [Mentlein 1985]; 12-O-tetradecanoyl phorbol 13-acetate + H2O -> ? [Mentlein 1986]; palmitoyl-L-carnitine + H2O => palmitic acid + L-carnitine [Berge 1979c]
Metals and ions in Rattus norvegicus: Ca2+ (10 mM moderately stimulates) [Berge 1979a]; Mn2+ (stimulates) [Berge 1979a]; Pb2+ (stimulates) [Berge 1979a]
Inhibitors (-) in Rattus norvegicus: Ca2+ [Mahadevan 1969]; Cu2+ [Mahadevan 1969, Berge 1979a]; Decanoyl D-carnitine [Mahadevan 1969]; NaF [Mahadevan 1969]; sodium cholate [Mahadevan 1969]; sulfhydryl reagents [Mahadevan 1969]; cysteine [Berge 1979a]; F- [Berge 1979a]; NO3- [Berge 1979a]; SO42- [Berge 1979a]; Zn2+ [Berge 1979a]
KM in Rattus norvegicus: 3.2 mM for Decanoyl-L-carnitine [Mahadevan 1969]; 5 mM for palmitoyl-L-carnitine [Mahadevan 1969]; 0.016 mM for palmitoyl carnitine [Mentlein 1984a]; 0.093 mM for Octanoyl-L-carnitine (low substrate concentration) [Mentlein 1985]; 0.43 mM for myristoyl-L-carnitine [Mentlein 1985]; 0.82 mM for Decanoyl-L-carnitine (low substrate concentration) [Mentlein 1985]; 0.95 mM for lauroyl-L-carnitine [Mentlein 1985]; 1.05 mM for Decanoyl-L-carnitine (high substrate concentration) [Mentlein 1985]; 1.89 mM for Octanoyl-L-carnitine (high substrate concentration) [Mentlein 1985]
Localisation in Rattus norvegicus: microsome [Mahadevan 1969, Berge 1979a, Mentlein 1984a, Mentlein 1985, Mentlein 1984b]; endoplasmic reticulum [Mentlein 1988]; endoplasmic reticulum (luminal side) [Mentlein 1984b]
Source tissue in Rattus norvegicus: kidney [Mahadevan 1969]; liver [Mahadevan 1969, Berge 1979a, Mentlein 1984a, Mentlein 1985, Mentlein 1988, Mentlein 1984b, Mentlein 1986, Berge 1979c]; pancreas [Mahadevan 1969]; small intestine [Mahadevan 1969]
Post-translational modification in Rattus norvegicus: side-chain modification (low amount of carbohydrate) [Mentlein 1984b]
Molecular weight in Rattus norvegicus: 60000 Da [Mentlein 1988]; 60000 Da (gel chromatography) [Mentlein 1984b]
pH optimum in Rattus norvegicus: 7.5 [Mahadevan 1969]; 7-8 [Berge 1979a]; 8 [Mentlein 1985, Berge 1979c]
pH range in Rattus norvegicus: 6-9 [Mahadevan 1969]; 5.5-10 [Mentlein 1985]
Temperature optimum in Rattus norvegicus: 42 °C [Berge 1979a]
Thermal stability in Rattus norvegicus: 35 °C (stable for 5 min) [Berge 1979a]; 45 °C (25% loss of activity after 15 min) [Berge 1979a]

Protein in Mus musculus: C57BL/6 [Furihata 2003]; studied in [Furihata 2004]
Natural substrates and products in Mus musculus: O-fatty-acyl-L-carnitine + H2O -> fatty acid + L-carnitine (hydrolyzes preferably medium and long chain fatty acids, important role in fatty acid metabolism) [Furihata 2004]
Substrates and products in Mus musculus: 2 palmitoyl-DL-carnitine + 2 H2O -> 2 palmitate + L-carnitine + D-carnitine [Furihata 2003]; p-nitrophenyl acetate + H2O -> p-nitrophenol + acetate [Furihata 2003]
Inhibitors (-) in Mus musculus: anti-rat CES antibody [Furihata 2003]
KM in Mus musculus: 0.0988 mM for palmitoyl-DL-carnitine (pH 8.0, 30°C) [Furihata 2003]; 0.392 mM for p-nitrophenyl acetate (pH 8.0, 30°C) [Furihata 2003]
Localisation in Mus musculus: peroxisome [Furihata 2003]; microsome [Furihata 2004]
Source tissue in Mus musculus: liver [Furihata 2003, Furihata 2004]; adipose tissue [Furihata 2004]; brain [Furihata 2004]; kidney [Furihata 2004]; lung [Furihata 2004]; small intestine [Furihata 2004]; testis [Furihata 2004]; thymus (low activity) [Furihata 2004]
Storage in Mus musculus: -80°C, pH 7.0, 5 mM potassium phosphate buffer, stable for several months [Furihata 2003]
Cloning in Mus musculus: expression in Sf9 cells [Furihata 2003]; expressed in Hepa1-6, COS-7, and SL2 cells [Furihata 2004]
Names used in Mus musculus: ACH M1 [Furihata 2003]; carboxylesterase 2 [Furihata 2004]; mCES2 [Furihata 2004]

Protein in Pseudomonas aeruginosa: PA5384 (Q9HTI0) [Meadows 2013]
Substrates and products in Pseudomonas aeruginosa: acetyl-L-carnitine + H2O -> acetate + L-carnitine [Meadows 2013]; butyryl-L-carnitine + H2O -> butyrate + L-carnitine [Meadows 2013]; no activity with D-acetylcarnitine, acetylcholine, and octanoyl-L-carnitine [Meadows 2013]
Function in Pseudomonas aeruginosa: physiological function (the enzyme is required for growth on acetylcarnitine and is important for osmoprotection and induction of the virulence factor PlcH) [Meadows 2013]
Localisation in Pseudomonas aeruginosa: cytoplasm [Meadows 2013]
Cloning in Pseudomonas aeruginosa: expressed in Escherichia coli T7 Express cells [Meadows 2013]
Purification in Pseudomonas aeruginosa: cobalt affinity column chromatography [Meadows 2013]
Names used in Pseudomonas aeruginosa: HocS (hydrolase of O-acylcarnitine, short chains) [Meadows 2013]; L-enantiomer-specific short-chain acylcarnitine hydrolase [Meadows 2013]; PA5384 (locus name) [Meadows 2013]

Protein in Alcaligenes sp.: studied in [Matsumoto 1993, Tomita 2001]
Substrates and products in Alcaligenes sp.: acyl-L-carnitine + H2O => L-carnitine + a fatty acid [Matsumoto 1993]; acetylcarnitine + H2O -> acetate + L-carnitine [Tomita 2001]
Inhibitors (-) in Alcaligenes sp.: acetonitrile [Matsumoto 1993]; methanol (above 20% v/v) [Matsumoto 1993]
Molecular weight in Alcaligenes sp.: 67000 Da [Matsumoto 1993]
pH optimum in Alcaligenes sp.: 6.5-9.5 [Matsumoto 1993]
Application in Alcaligenes sp.: medicine (determination of acetylcarnitine for diagnosis of chronic fatigue syndrome) [Tomita 2001]

Protein in Cavia porcellus: studied in [Berge 1979b]
Localisation in Cavia porcellus: mitochondrion [Berge 1979b]
Source tissue in Cavia porcellus: brown adipose tissue [Berge 1979b]

Protein in Homo sapiens: studied in [Hagen 1979]
Localisation in Homo sapiens: mitochondrion [Hagen 1979]
Source tissue in Homo sapiens: liver [Hagen 1979]

Protein in Mus musculus C57BL/6: C57BL/6 [Furihata 2003]
Substrates and products in Mus musculus C57BL/6: 2 palmitoyl-DL-carnitine + 2 H2O -> 2 palmitate + L-carnitine + D-carnitine [Furihata 2003]; p-nitrophenyl acetate + H2O -> p-nitrophenol + acetate [Furihata 2003]

References:
[Mahadevan 1969] Mahadevan, S.; Sauer, F. Carnitine ester hydrolase of rat liver (1969), J. Biol. Chem., 244, 4448-4453.
[Berge 1979a] Berge, R.K.; Dossland, B. Differences between microsomal and mitochondrial-matrix palmitoyl-coenzyme A hydrolase, and palmitoyl-L-carnitine hydrolase from rat liver (1979), Biochem. J., 181, 119-125.
[Berge 1979b] Berge, R.K.; Slinde, E.; Farstad, M. Intracellular localization of long-chain acyl-coenzyme A hydrolase and acyl-L-carnitine hydrolase in brown adipose tissue from guinea pigs (1979), Biochem. J., 182, 347-351.
[Mentlein 1984a] Mentlein, R.; Suttorp, M.; Heymann, E. Specificity of purified monoacylglycerol lipase, palmitoyl-CoA hydrolase, palmitoyl-carnitine hydrolase, and nonspecific carboxylesterase from rat liver microsomes (1984), Arch. Biochem. Biophys., 228, 230-246.
[Mentlein 1985] Mentlein, R.; Reuter, G.; Heymann, E. Specificity of two different purified acylcarnitine hydrolases from rat liver, their identity with other carboxylesterases, and their possible function (1985), Arch. Biochem. Biophys., 240, 801-810.
[Mentlein 1988] Mentlein, R.; Rix-Matzen, H.; Heymann, E. Subcellular localization of non-specific carboxylesterases, acylcarnitine hydrolase, monoacylglycerol lipase and palmitoyl-CoA hydrolase in rat liver (1988), Biochim. Biophys. Acta, 964, 319-328.
[Mentlein 1984b] Mentlein, R.; Schumann, M.; Heymann, E. Comparative chemical and immunological characterization of five lipolytic enzymes (carboxylesterases) from rat liver microsomes (1984), Arch. Biochem. Biophys., 234, 612-621.
[Hagen 1979] Hagen, L.E.; Berge, R.K.; Farstad, M. Different subcellular localization of palmitoyl-L-carnitine hydrolysis in human and rat liver (1979), FEBS Lett., 104, 297-299.
[Mentlein 1986] Mentlein, R. The tumor promoter 12-O-tetradecanoyl phorbol 13-acetate and regulatory diacylglycerols are substrates for the same carboxylesterase (1986), J. Biol. Chem., 261, 7816-7818.
[Berge 1979c] Berge, R.K.; Farstad, M. Dual localization of long-chain acyl-CoA hydrolase in rat liver: one in the microsomes and one in the mitochondrial matrix (1979), Eur. J. Biochem., 95, 89-97.
[Matsumoto 1993] Matsumoto, K.; Takahashi, M.; Takiyama, N.; Misaki, H.; Matsuo, N.; Murano, S.; Yuki, H. Enzyme reactor for urinary acylcarnitines assay by reversed-phase high-performance liquid chromatography (1993), Clin. Chim. Acta, 216, 135-143.
[Furihata 2003] Furihata, T.; Hosokawa, M.; Nakata, F.; Satoh, T.; Chiba, K. Purification, molecular cloning, and functional expression of inducible liver acylcarnitine hydrolase in C57BL/6 mouse, belonging to the carboxylesterase multigene family (2003), Arch. Biochem. Biophys., 416, 101-109.
[Tomita 2001] Tomita, K.; Sakurada, S.; Minami, S. Enzymatic determination of acetylcarnitine for diagnostic applications (2001), J. Pharm. Biomed. Anal., 24, 1147-1150.
[Furihata 2004] Furihata, T.; Hosokawa, M.; Satoh, T.; Chiba, K. Synergistic role of specificity proteins and upstream stimulatory factor 1 in transactivation of the mouse carboxylesterase 2/microsomal acylcarnitine hydrolase gene promoter (2004), Biochem. J., 384, 101-110.
[Meadows 2013] Meadows, J.A.; Wargo, M.J. Characterization of Pseudomonas aeruginosa growth on O-acylcarnitines and identification of a short-chain acylcarnitine hydrolase (2013), Appl. Environ. Microbiol., 79, 3355-3363.